Compound: Senampeline A
KEGG compound C10388

## Properties
- Formula: C25H31NO8
- Exact mass: 473.2050
- Mol weight: 473.51

## Cross-references
- CAS: 62787-00-2
- PubChem: 12574
- KNApSAcK: C00002115
- NIKKAJI: J245.016J
